Data on one enzyme class from the literature (BRENDA) (part 6 of 7)
Reaction: Hydrolysis of the bonds linking certain hydrophobic residues in hemoglobin or globin. Also cleaves the small molecule substrates such as Ala-Leu-Glu-Arg-Thr-Phe!Phe(NO2)-Ser-Phe-Pro-Thr
IC50 in Plasmodium falciparum: 0.0009 mM for (1R,2R,3R,4S)-N-(naphthalen-2-ylmethyl)-3-[[4-(2-propoxyethyl)phenyl]sulfonyl]-7-azabicyclo[2.2.1]heptan-2-amine (pH and temperature not specified in the publication) [Huizing 2015]; 0.001 mM for 2-nitrobenzohydrazide (pH and temperature not specified in the publication) [Huizing 2015]; 0.00105 mM for 1,2-diphenylhydrazine (pH and temperature not specified in the publication) [Huizing 2015]; 0.00125 mM for butanehydrazide (pH and temperature not specified in the publication) [Huizing 2015]; 0.0013 mM for (3S,4S)-pyrrolidine-3,4-diyl bis(naphthalen-1-ylacetate) (pH and temperature not specified in the publication) [Huizing 2015]; 0.00145 mM for 4,4'-(hydrazine-1,2-diyl)dipyridine (pH and temperature not specified in the publication) [Huizing 2015]; 0.0016 mM for 2,2-diphenylacetohydrazide (pH and temperature not specified in the publication) [Huizing 2015]; 0.00165 mM for 2-methoxybenzohydrazide (pH and temperature not specified in the publication) [Huizing 2015]; 0.002 mM for (1R,4S)-6-[3-[(6-chloro-1,3-benzothiazol-2-yl)sulfanyl]propyl]-7-(naphthalen-1-ylmethoxy)-1,2,3,4-tetrahydro-1,4-epiminonaphthalene (pH and temperature not specified in the publication) [Huizing 2015]; 0.002 mM for 1-[3-chloro-6-(trifluoromethyl)phenanthren-9-yl]-3-(dibutylamino)propan-1-ol (pH and temperature not specified in the publication) [Huizing 2015]; 0.00221 mM for (1R,2R,3R,4S)-3-[[4-(4-fluorobutyl)phenyl]sulfonyl]-N-(naphthalen-2-ylmethyl)-7-azabicyclo[2.2.1]heptan-2-amine (pH and temperature not specified in the publication) [Huizing 2015]; 0.003 mM for (1R,4S)-6-[2-[(6-chloro-1,3-benzothiazol-2-yl)sulfanyl]ethoxy]-7-[2-(naphthalen-1-yl)ethoxy]-1,2,3,4-tetrahydro-1,4-epiminonaphthalene (pH and temperature not specified in the publication) [Huizing 2015]; 0.004 mM for (1R,4S)-6-[2-[(6-chloro-1,3-benzothiazol-2-yl)sulfanyl]ethoxy]-7-(naphthalen-2-ylmethoxy)-1,2,3,4-tetrahydro-1,4-epiminonaphthalene (pH and temperature not specified in the publication) [Huizing 2015]; 0.004 mM for (1R,4S)-6-[3-(1,3-benzothiazol-2-ylsulfanyl)propyl]-7-(naphthalen-1-ylmethoxy)-1,2,3,4-tetrahydro-1,4-epiminonaphthalene (pH and temperature not specified in the publication) [Huizing 2015]; 0.00419 mM for (1R,2R,3R,4S)-3-[(4-butylphenyl)sulfonyl]-N-(naphthalen-2-ylmethyl)-7-azabicyclo[2.2.1]heptan-2-amine (pH and temperature not specified in the publication) [Huizing 2015]; 0.00461 mM for 5-[4-([(1S,2R,3R,4R)-3-[(naphthalen-2-ylmethyl)amino]-7-azabicyclo[2.2.1]hept-2-yl]sulfonyl)phenyl]pentan-1-ol (pH and temperature not specified in the publication) [Huizing 2015]
IC50 in Plasmodium falciparum: 0.00462 mM for N',N''-[1,10-phenanthroline-2,9-diyldi(E)methylylidene]bis[N-(2-methylphenyl)pyridine-2-carbohydrazonamide] (pH and temperature not specified in the publication) [Huizing 2015]; 0.005 mM for (1R,4S)-6-[2-[(6-chloro-1,3-benzothiazol-2-yl)sulfanyl]ethoxy]-7-(naphthalen-1-ylmethoxy)-1,2,3,4-tetrahydro-1,4-epiminonaphthalene (pH and temperature not specified in the publication) [Huizing 2015]; 0.005 mM for 1-[6-chloro-3-(3,4-dichlorophenyl)naphthalen-1-yl]-2-(dibutylamino)ethanol (pH and temperature not specified in the publication) [Huizing 2015]; 0.005 mM for 2-(dihexylamino)-1-(1,2,3,4-tetrahydrophenanthren-9-yl)ethanol (pH and temperature not specified in the publication) [Huizing 2015]; 0.005 mM for 2-[bis(4-methylpentyl)amino]-1-(1,2,3,4-tetrahydrophenanthren-9-yl)ethanol (pH and temperature not specified in the publication) [Huizing 2015]; 0.006 mM for [5-[(benzoyloxy)methyl]-2,3,4,7-tetrahydro-1H-azepin-3-yl]methyl 4-aminobenzoate (pH and temperature not specified in the publication) [Huizing 2015]; 0.00645 mM for 2-[(Z)-1-(4-chlorophenyl)-2-[3-(pyridin-2-yl)isoquinolin-1-yl]ethenyl]hydrazine-1-carboximidothioic acid (pH and temperature not specified in the publication) [Huizing 2015]; 0.007 mM for 4-methyl-N-[2-[2-(naphthalen-2-yl)hydrazinyl]phenyl]benzene-1-sulfonamide (pH and temperature not specified in the publication) [Huizing 2015]; 0.007 mM for N-[[(1S)-3,3-difluoro-4,4-dihydroxycyclohexyl]methyl]-N-(4-pentylphenyl)naphthalene-2-carboxamide (pH and temperature not specified in the publication) [Huizing 2015]; 0.00899 mM for N2-(3-bromophenyl)-N-[4-[(phenylsulfanyl)methyl]phenyl]-N2-(phenylsulfonyl)glycinamide (pH and temperature not specified in the publication) [Huizing 2015]; 0.009 mM for 2-([2-[4-([[(1S,2S,3R,4R)-3-(naphthalen-2-ylmethoxy)-7-azabicyclo[2.2.1]hept-2-yl]oxy]methyl)phenoxy]ethyl]sulfanyl)-1,3-benzothiazole (pH and temperature not specified in the publication) [Huizing 2015]; 0.00947 mM for 1-(benzylamino)-3-(3,6-dichloro-9H-carbazol-9-yl)propan-2-ol (pH and temperature not specified in the publication) [Huizing 2015]; 0.01 mM for (1R,4S)-6-[2-(1,3-benzothiazol-2-ylsulfanyl)ethoxy]-7-(naphthalen-2-ylmethoxy)-1,2,3,4-tetrahydro-1,4-epiminonaphthalene (pH and temperature not specified in the publication) [Huizing 2015]; 0.01 mM for (1S)-3,3-difluoro-4,4-dihydroxy-N-(naphthalen-2-ylmethyl)-N-(4-pentylphenyl)cyclohexanecarboxamide (pH and temperature not specified in the publication) [Huizing 2015]
IC50 in Plasmodium falciparum: 0.013 mM for (1R,4S)-6-[2-(1,3-benzothiazol-2-ylsulfanyl)ethoxy]-7-[2-(naphthalen-1-yl)ethoxy]-1,2,3,4-tetrahydro-1,4-epiminonaphthalene (pH and temperature not specified in the publication) [Huizing 2015]; 0.014 mM for (1R,4S)-6-[2-(1,3-benzothiazol-2-ylsulfanyl)ethoxy]-7-(naphthalen-1-ylmethoxy)-1,2,3,4-tetrahydro-1,4-epiminonaphthalene (pH and temperature not specified in the publication) [Huizing 2015]; 0.0244 mM for (3S,4S)-pyrrolidine-3,4-diyl dibenzoate (pH and temperature not specified in the publication) [Huizing 2015]; 0.07 mM for (1S,2S,3R,4R)-2-([4-[3-(1,3-benzodioxol-5-yl)propyl]benzyl]oxy)-3-(naphthalen-2-ylmethoxy)-7-azabicyclo[2.2.1]heptane (pH and temperature not specified in the publication) [Huizing 2015]; 0.7 mM for (1R,2R,3S,4S)-2,3-bis(naphthalen-2-ylmethoxy)-7-azabicyclo[2.2.1]heptane (pH and temperature not specified in the publication) [Huizing 2015]; 1 mM for (1S,2S,3R,4R)-2-[(4-bromobenzyl)oxy]-3-(naphthalen-2-ylmethoxy)-7-azabicyclo[2.2.1]heptane (pH and temperature not specified in the publication) [Huizing 2015]; 0.0243 mM for 2-amino-3-[(oxolan-2-yl)methyl]quinazolin-4(3H)-one (pH and temperature not specified in the publication) [Rasina 2016]; 0.094 mM for N-(2,5-dimethyl-1H-pyrrol-1-yl)-4-hydroxybenzamide (pH and temperature not specified in the publication) [Rasina 2016]; 0.1 mM for N-(3-carbamoylthiophen-2-yl)thiophene-2-carboxamide (pH and temperature not specified in the publication) [Rasina 2016]; 0.125 mM for 1-amino-3-(4-nitroanilino)propan-2-ol (pH and temperature not specified in the publication) [Rasina 2016]; 0.15 mM for (2E)-2-[(2H-1,3-benzodioxol-5-yl)methylidene]hydrazine-1-carboximidamide (pH and temperature not specified in the publication) [Rasina 2016]; 0.15 mM for 4-(imidazo[2,1-b][1,3]thiazol-6-yl)aniline (pH and temperature not specified in the publication) [Rasina 2016]; 0.152 mM for 5-methyl-N3-phenyl-1H-pyrazole-3,4-diamine (pH and temperature not specified in the publication) [Rasina 2016]; 0.184 mM for 4-(1,2-benzothiazol-3-yl)-N-methylpiperazine-1-carboxamide (pH and temperature not specified in the publication) [Rasina 2016]; 0.196 mM for 1-(diphenylmethyl)azetidin-3-ol (pH and temperature not specified in the publication) [Rasina 2016]; 0.2 mM for 1-phenyl-N-(propan-2-yl)methanesulfonamide (pH and temperature not specified in the publication) [Rasina 2016]
KM in Plasmodium falciparum: 0.000489 mM for 4-[[4'-(dimethylamino)phenyl]azo]-benzoyl-Glu-Arg-Met-Phe-Leu-Ser-Phe-Pro-(gamma-aminobutyryl)-5-[(2'-aminoethyl)-amino]naphthalenesulfonic acid (pH 5.0, 37°C) [Siripurkpong 2002]; 0.006 mM for Lys-Glu-Leu-Val-Phe-Phe(NO2)-Ala-Leu-Lys (pH 4.4, 37°C, recombinant enzyme) [Tyas 1999]; 0.006 mM for Leu-Glu-Arg-Ile-Phe-Phe(NO2)-Ser-Phe (pH 4.4, 37°C, naturally occuring enzyme) [Tyas 1999]; 0.007 mM for Lys-Glu-Phe-Val-Phe-Phe(NO2)-Ala-Leu-Lys (pH 4.4, 37°C, naturally occuring enzyme or recombinant enzyme) [Tyas 1999]; 0.008 mM for Lys-Glu-Leu-Val-Phe-Phe(NO2)-Ala-Leu-Lys (pH 4.4, 37°C, naturally occuring enzyme) [Tyas 1999]; 0.01 mM for Leu-Glu-Arg-Ile-Phe-Phe(NO2)-Ser-Phe (pH 4.4, 37°C, recombinant enzyme) [Tyas 1999]; 0.01 mM for Lys-Glu-Phe-Val-Phe-Phe(NO2)-Arg-Leu-Lys (pH 4.4, 37°C, recombinant enzyme) [Tyas 1999]; 0.006 mM for Lys-Pro-Ile-Val-Phe-Phe(NO2)-Arg-Leu (pH 4.7, 37°C) [Tyas 1998]; 0.02 mM for Leu-Glu-Arg-Val-Phe-Phe(NO2)-Ser-Phe (pH 4.4, 37°C) [Tyas 1998]; 0.025 mM for Leu-Glu-Arg-Ile-Phe-Phe(NO2)-Ser-Phe (pH 4.4) [Tyas 1998]; 0.06 mM for Ala-Leu-Glu-Arg-Thr-Phe-Phe(NO2)-Ser-Phe-Pro-Thr (pH 4.7, 37°C) [Tyas 1998]; 0.02 mM for Lys-Glu-Phe-Val-Phe-Phe(NO2)-Ala-Leu-Lys (pH 4.4, 37°C) [Moon 1997]; 0.025 mM for Lys-Glu-Phe-Ile-Phe-Phe(NO2)-Ala-Leu-Lys (pH 4.4, 37°C) [Moon 1997]; 0.01 mM for Lys-Pro-Ile-Val-Phe-Phe(NO2)-Arg-Leu (pH 4.7) [Hill 1994]; 0.11 mM for Ala-Leu-Glu-Arg-Thr-Phe-Phe(NO2)-Ser-Phe-Pro-Thr (pH 4.7) [Hill 1994]; 0.004 mM for Lys-Pro-Ile-Lys-Phe-Phe(NO2)-Arg-Leu (pH 4.4, 37°C, mutant enzyme M13E/I287E) [Westling 1999]; 0.006 mM for Lys-Pro-Ile-Ala-Phe-Phe(NO2)-Arg-Leu (pH 4.4, 37°C) [Westling 1999]; 0.008 mM for Lys-Pro-Ile-Leu-Phe-Phe(NO2)-Arg-Leu (pH 4.4, 37°C) [Westling 1999]; 0.013 mM for Lys-Pro-Ile-Glu-Phe-Phe(NO2)-Ala-Leu (pH 4.4, 37°C) [Westling 1999]; 0.013 mM for Lys-Pro-Ile-Glu-Phe-Phe(NO2)-Arg-Ile (pH 4.4, 37°C) [Westling 1999]; 0.0139 mM for Ala-Leu-Glu-Arg-Nle-Phe-Phe(NO2)-Ser-Phe-Pro (pH 4.4, 37°C, mutant enzyme I287E) [Westling 1999]; 0.0146 mM for Ala-Leu-Glu-Arg-Nle-Phe-Phe(NO2)-Ser-Phe-Pro (pH 4.4, 37°C, mutant enzyme M13E) [Westling 1999]; 0.016 mM for Lys-Pro-Ile-Glu-Phe-Phe(NO2)-Val-Leu (pH 4.4, 37°C) [Westling 1999]; 0.017 mM for Lys-Pro-Ile-Ser-Phe-Phe(NO2)-Arg-Leu (pH 4.4, 37°C) [Westling 1999]; 0.017 mM for Lys-Pro-Ile-Glu-Phe-Phe(NO2)-Arg-Val (pH 4.4, 37°C) [Westling 1999]; 0.0192 mM for Ala-Leu-Glu-Arg-Nle-Phe-Phe(NO2)-Ser-Phe-Pro (pH 4.4, 37°C, mutant enzyme S77D) [Westling 1999]
KM in Plasmodium falciparum: 0.021 mM for Lys-Phe-Ile-Glu-Phe-Phe(NO2)-Arg-Leu (pH 4.4, 37°C) [Westling 1999]; 0.022 mM for Lys-Pro-Ile-Nle-Phe-Phe(NO2)-Arg-Leu (pH 4.4, 37°C) [Westling 1999]; 0.023 mM for Lys-Pro-Ile-Glu-Phe-Phe(NO2)-Arg-Leu (pH 4.4, 37°C) [Westling 1999]; 0.024 mM for Lys-Pro-Ile-Asp-Phe-Phe(NO2)-Arg-Leu (pH 4.4, 37°C) [Westling 1999]; 0.024 mM for Lys-Pro-Phe-Glu-Phe-Phe(NO2)-Arg-Leu (pH 4.4, 37°C) [Westling 1999]; 0.03 mM for Lys-Ala-Ile-Glu-Phe-Phe(NO2)-Arg-Leu (pH 4.4, 37°C, mutant enzyme M13E/I287E) [Westling 1999]; 0.031 mM for Lys-Pro-Ile-Ser-Phe-Phe(NO2)-Arg-Leu (pH 4.4, 37°C, mutant enzyme I287E) [Westling 1999]; 0.0334 mM for Ala-Leu-Glu-Arg-Nle-Phe-Phe(NO2)-Ser-Phe-Pro (pH 4.4, 37°C, mutant enzyme M13E/I287E) [Westling 1999]; 0.035 mM for Lys-Pro-Lys-Glu-Phe-Phe(NO2)-Arg-Leu (pH 4.4, 37°C, mutant enzyme M13E) [Westling 1999]; 0.036 mM for Lys-Pro-Ile-Asp-Phe-Phe(NO2)-Arg-Leu (pH 4.4, 37°C) [Westling 1999]; 0.037 mM for Lys-Pro-Ala-Glu-Phe-Phe(NO2)-Arg-Leu (pH 4.4, 37°C) [Westling 1999]; 0.037 mM for Lys-Pro-Lys-Glu-Phe-Phe(NO2)-Arg-Leu (pH 4.4, 37°C, mutant enzyme M13E/I287E) [Westling 1999]; 0.037 mM for Lys-Pro-Ile-Ala-Phe-Phe(NO2)-Arg-Leu (pH 4.4, 37°C, mutant enzyme I287E) [Westling 1999]; 0.039 mM for Lys-Pro-Ile-Ser-Phe-Phe(NO2)-Arg-Leu (pH 4.4, 37°C, mutant enzyme M13E/I287E) [Westling 1999]; 0.04 mM for Lys-Pro-Ile-Lys-Phe-Phe(NO2)-Arg-Leu (pH 4.4, 37°C, mutant enzyme S77D) [Westling 1999]; 0.041 mM for Lys-Pro-Ile-Ala-Phe-Phe(NO2)-Arg-Leu (pH 4.4, 37°C, mutant enzyme M13E/I287E) [Westling 1999]; 0.045 mM for Lys-Phe-Ile-Glu-Phe-Phe(NO2)-Arg-Leu (pH 4.4, 37°C, mutant enzyme I287E) [Westling 1999]; 0.046 mM for Lys-Pro-Ala-Glu-Phe-Phe(NO2)-Arg-Leu (pH 4.4, 37°C, mutant enzyme M13E) [Westling 1999]; 0.046 mM for Lys-Glu-Phe-Val-Lys-Phe(NO2)-Ala-Leu-Lys (pH 4.4, 37°C, mutant enzyme S77D) [Westling 1999]; 0.049 mM for Lys-Ser-Ile-Glu-Phe-Phe(NO2)-Arg-Leu (pH 4.4, 37°C, mutant enzyme M13E/I287E) [Westling 1999]; 0.05 mM for Lys-Pro-Ile-Lys-Phe-Phe(NO2)-Arg-Leu (pH 4.4, 37°C, mutant enzyme I287E) [Westling 1999]; 0.051 mM for Lys-Lys-Ile-Glu-Phe-Phe(NO2)-Arg-Leu (pH 4.4, 37°C, mutant enzyme I287E) [Westling 1999]; 0.052 mM for Lys-Pro-Ile-Glu-Phe-Phe(NO2)-Ser-Leu (pH 4.4, 37°C) [Westling 1999]; 0.052 mM for Lys-Pro-Ile-Glu-Phe-Phe(NO2)-Arg-Leu (pH 4.4, 37°C, mutant enzyme S77D) [Westling 1999]; 0.053 mM for Lys-Pro-Ala-Glu-Phe-Phe(NO2)-Arg-Leu (pH 4.4, 37°C, mutant enzyme M13E/I287E) [Westling 1999]; 0.055 mM for Lys-Asp-Ile-Glu-Phe-Phe(NO2)-Arg-Leu (pH 4.4, 37°C, mutant enzyme M13E/I287E) [Westling 1999]
KM in Plasmodium falciparum: 0.055 mM for Lys-Pro-Ile-Glu-Phe-Phe(NO2)-Arg-Leu (pH 4.4, 37°C, mutant enzyme M13E) [Westling 1999]; 0.056 mM for Lys-Pro-Ile-Glu-Phe-Phe(NO2)-Lys-Leu (pH 4.4, 37°C) [Westling 1999]; 0.056 mM for Lys-Pro-Ser-Glu-Phe-Phe(NO2)-Arg-Leu (pH 4.4, 37°C, mutant enzyme M13E/I287E) [Westling 1999]; 0.058 mM for Lys-Ala-Ile-Glu-Phe-Phe(NO2)-Arg-Leu (pH 4.4, 37°C) [Westling 1999]; 0.064 mM for Lys-Pro-Phe-Glu-Phe-Phe(NO2)-Arg-Leu (pH 4.4, 37°C, mutant enzyme M13E/I287E) [Westling 1999]; 0.067 mM for Lys-Pro-Ile-Glu-Phe-Phe(NO2)-Arg-Ser (pH 4.4, 37°C) [Westling 1999]; 0.069 mM for Lys-Ala-Ile-Glu-Phe-Phe(NO2)-Arg-Leu (pH 4.4, 37°C, mutant enzyme I287E) [Westling 1999]; 0.07 mM for Lys-Pro-Ile-Glu-Phe-Phe(NO2)-Arg-Leu (pH 4.4, 37°C, mutant enzyme M13E/I287E) [Westling 1999]; 0.07 mM for Lys-Pro-Ile-Asp-Phe-Phe(NO2)-Arg-Leu (pH 4.4, 37°C, mutant enzyme M13E/I287E) [Westling 1999]; 0.07 mM for Lys-Pro-Ile-Glu-Phe-Phe(NO2)-Arg-Leu (pH 4.4, 37°C, mutant enzyme I287E) [Westling 1999]; 0.07 mM for Lys-Pro-Phe-Glu-Phe-Phe(NO2)-Arg-Leu (pH 4.4, 37°C, mutant enzyme M13E) [Westling 1999]; 0.071 mM for Lys-Pro-Ser-Glu-Phe-Phe(NO2)-Arg-Leu (pH 4.4, 37°C, mutant enzyme M13E) [Westling 1999]; 0.073 mM for Lys-Asp-Ile-Glu-Phe-Phe(NO2)-Arg-Leu (pH 4.4, 37°C) [Westling 1999]; 0.075 mM for Lys-Lys-Ile-Glu-Phe-Phe(NO2)-Arg-Leu (pH 4.4, 37°C, mutant enzyme M13E/I287E) [Westling 1999]; 0.076 mM for Lys-Pro-Ile-Asp-Phe-Phe(NO2)-Arg-Leu (pH 4.4, 37°C, mutant enzyme I287E) [Westling 1999]; 0.081 mM for Lys-Pro-Ile-Glu-Phe-Phe(NO2)-Glu-Leu (pH 4.4, 37°C) [Westling 1999]; 0.085 mM for Lys-Phe-Ile-Glu-Phe-Phe(NO2)-Arg-Leu (pH 4.4, 37°C, mutant enzyme M13E/I287E) [Westling 1999]; 0.087 mM for Lys-Pro-Asp-Glu-Phe-Phe(NO2)-Arg-Leu (pH 4.4, 37°C, mutant enzyme M13E/I287E) [Westling 1999]; 0.088 mM for Lys-Pro-Asp-Glu-Phe-Phe(NO2)-Arg-Leu (pH 4.4, 37°C, mutant enzyme M13E) [Westling 1999]; 0.092 mM for Lys-Pro-Ser-Glu-Phe-Phe(NO2)-Arg-Leu (pH 4.4, 37°C) [Westling 1999]; 0.1 mM for Lys-Ser-Ile-Glu-Phe-Phe(NO2)-Arg-Leu (pH 4.4, 37°C, mutant enzyme I287E) [Westling 1999]; 0.101 mM for Lys-Pro-Ile-Glu-Phe-Phe(NO2)-Arg-Asp (pH 4.4, 37°C) [Westling 1999]; 0.109 mM for Lys-Asp-Ile-Glu-Phe-Phe(NO2)-Arg-Leu (pH 4.4, 37°C, mutant enzyme I287E) [Westling 1999]; 0.11 mM for Lys-Ser-Ile-Glu-Phe-Phe(NO2)-Arg-Leu (pH 4.4, 37°C) [Westling 1999]; 0.117 mM for Lys-Lys-Ile-Glu-Phe-Phe(NO2)-Arg-Leu (pH 4.4, 37°C) [Westling 1999]; 0.171 mM for Lys-Pro-Ile-Glu-Phe-Phe(NO2)-Arg-Arg (pH 4.4, 37°C) [Westling 1999]
KM in Plasmodium falciparum: 0.221 mM for Lys-Pro-Asp-Glu-Phe-Phe(NO2)-Arg-Leu (pH 4.4, 37°C) [Westling 1999]; 0.25 mM for Lys-Pro-Lys-Glu-Phe-Phe(NO2)-Arg-Leu (pH 4.4, 37°C) [Westling 1999]; 0.001 mM for 4-(4-dimethylaminophenylazo)benzoyl-CH2-CH2-CO-CO-ALERMFLSFP-diaminopimelate-5-[(2-aminoethyl)amino]naphthalene-1-sulfonic acid (delF241 mutant enzyme expressed by a system that bypasses the need for autoactivation) [Istvan 2005]; 0.001 mM for 4-(4-dimethylaminophenylazo)benzoyl-CH2-CH2-CO-CO-ALERMFLSFP-diaminopimelate-5-[(2-aminoethyl)amino]naphthalene-1-sulfonic acid (mature enzyme expressed by a system that bypasses the need for autoactivation) [Istvan 2005]; 0.00105 mM for 4-(4-dimethylaminophenylazo)benzoyl-CH2-CH2-CO-CO-ALERMFLSFP-diaminopimelate-5-[(2-aminoethyl)amino]naphthalene-1-sulfonic acid (autoactivated enzyme) [Istvan 2005]; 0.00127 mM for 4-(4-dimethylaminophenylazo)benzoyl-CH2-CH2-CO-CO-ALERMFLSFP-diaminopimelate-5-[(2-aminoethyl)amino]naphthalene-1-sulfonic acid (F244A mutant enzyme expressed by a system that bypasses the need for autoactivation) [Istvan 2005]; 0.00138 mM for 4-(4-dimethylaminophenylazo)benzoyl-CH2-CH2-CO-CO-ALERMFLSFP-diaminopimelate-5-[(2-aminoethyl)amino]naphthalene-1-sulfonic acid (F244E mutant enzyme expressed by a system that bypasses the need for autoactivation) [Istvan 2005]; 0.00233 mM for 4-(4-dimethylaminophenylazo)benzoyl-CH2-CH2-CO-CO-ALERMFLSFP-diaminopimelate-5-[(2-aminoethyl)amino]naphthalene-1-sulfonic acid (F244K mutant enzyme expressed by a system that bypasses the need for autoactivation) [Istvan 2005]; 0.00294 mM for 4-(4-dimethylaminophenylazo)benzoyl-CH2-CH2-CO-ERMFLSFP-diaminopimelate-5-[(2-aminoethyl)amino]naphthalene-1-sulfonic acid (delF241 mutant enzyme expressed by a system that bypasses the need for autoactivation) [Istvan 2005]; 0.00302 mM for 4-(4-dimethylaminophenylazo)benzoyl-CH2-CH2-CO-ERMFLSFP-diaminopimelate-5-[(2-aminoethyl)amino]naphthalene-1-sulfonic acid (F244E mutant enzyme expressed by a system that bypasses the need for autoactivation) [Istvan 2005]; 0.00305 mM for 4-(4-dimethylaminophenylazo)benzoyl-CH2-CH2-CO-ERMFLSFP-diaminopimelate-5-[(2-aminoethyl)amino]naphthalene-1-sulfonic acid (autoactivated enzyme) [Istvan 2005]; 0.00386 mM for 4-(4-dimethylaminophenylazo)benzoyl-CH2-CH2-CO-ERMFLSFP-diaminopimelate-5-[(2-aminoethyl)amino]naphthalene-1-sulfonic acid (mature enzyme expressed by a system that bypasses the need for autoactivation) [Istvan 2005]; 0.00433 mM for 4-(4-dimethylaminophenylazo)benzoyl-CH2-CH2-CO-ERMFLSFP-diaminopimelate-5-[(2-aminoethyl)amino]naphthalene-1-sulfonic acid (F244A mutant enzyme expressed by a system that bypasses the need for autoactivation) [Istvan 2005]
KM in Plasmodium falciparum: 0.00611 mM for 4-(4-dimethylaminophenylazo)benzoyl-CH2-CH2-CO-ERMFLSFP-diaminopimelate-5-[(2-aminoethyl)amino]naphthalene-1-sulfonic acid (F244K mutant enzyme expressed by a system that bypasses the need for autoactivation) [Istvan 2005]; 0.0274 mM for Leu-Ser-Phe(NO2)-Nle-Ala-Leu-Ome (pH 4.4, 37°C) [Ramirez 2009]; 0.063 mM for Abz-Thr-Ile-Nle-(4-nitro)Phe-Gln-Arg-NH2 (pH 4.5, temperature not specified in the publication) [Luksch 2010]; 0.00017 mM for EDANS-CO-CH2-CH2-CO-Ala-Leu-Glu-Arg-Met-Phe-Leu-Ser-Phe-Pro-Dap-(DABCYL)-OH (PMII without prosegment, pH 5, temperature not specified in the publication) [Parr-Vasquez 2010]; 0.0007 mM for EDANS-CO-CH2-CH2-CO-Ala-Leu-Glu-Arg-Met-Phe-Leu-Ser-Phe-Pro-Dap-(DABCYL)-OH (chimeric PMII (porcine pepsinogen prosegment fused to the mature region of PMII), pH 5, temperature not specified in the publication) [Parr-Vasquez 2010]; 0.0012 mM for EDANS-CO-CH2-CH2-CO-Ala-Leu-Glu-Arg-Met-Phe-Leu-Ser-Phe-Pro-Dap-(DABCYL)-OH (wild-type PMII, pH 5, temperature not specified in the publication) [Parr-Vasquez 2010]
kcat in Plasmodium falciparum: 2.31 s-1 for 4-[[4'-(dimethylamino)phenyl]azo]-benzoyl-Glu-Arg-Met-Phe-Leu-Ser-Phe-Pro-(gamma-aminobutyryl)-5-[(2'-aminoethyl)-amino]naphthalenesulfonic acid (pH 5.0, 37°C) [Siripurkpong 2002]; 1.5 s-1 for Lys-Glu-Leu-Val-Phe-Phe(NO2)-Ala-Leu-Lys (pH 4.4, 37°C, recombinant enzyme) [Tyas 1999]; 6 s-1 for Lys-Glu-Leu-Val-Phe-Phe(NO2)-Ala-Leu-Lys (pH 4.4, 37°C, naturally occuring enzyme) [Tyas 1999]; 7 s-1 for Lys-Glu-Phe-Asn-Phe-Phe(NO2)-Ala-Leu-Lys (pH 4.4, 37°C, recombinant enzyme) [Tyas 1999]; 10 s-1 for Leu-Glu-Arg-Ile-Phe-Phe(NO2)-Ser-Phe (pH 4.4, 37°C, naturally occuring enzyme) [Tyas 1999]; 11 s-1 for Lys-Glu-Phe-Val-Phe-Phe(NO2)-Arg-Leu-Lys (pH 4.4, 37°C, recombinant enzyme) [Tyas 1999]; 13 s-1 for Leu-Glu-Arg-Ile-Phe-Phe(NO2)-Ser-Phe (pH 4.4, 37°C, recombinant enzyme) [Tyas 1999]; 17 s-1 for Lys-Glu-Phe-Val-Phe-Phe(NO2)-Ala-Leu-Lys (pH 4.4, 37°C, recombinant enzyme) [Tyas 1999]; 19 s-1 for Lys-Glu-Phe-Val-Phe-Phe(NO2)-Ala-Leu-Lys (pH 4.4, 37°C, naturally occuring enzyme) [Tyas 1999]; 0.04 s-1 for Lys-Pro-Ile-Lys-Phe-Phe(NO2)-Arg-Leu (pH 4.7, 37°C) [Tyas 1998, Hill 1994]; 3.6 s-1 for Lys-Pro-Ile-Val-Phe-Phe(NO2)-Arg-Leu (pH 4.7, 37°C) [Tyas 1998]; 6 s-1 for Ala-Leu-Glu-Arg-Thr-Phe-Phe(NO2)-Ser-Phe-Pro-Thr (pH 4.7, 37°C) [Tyas 1998]; 9 s-1 for Leu-Glu-Arg-Val-Phe-Phe(NO2)-Ser-Phe (pH 4.4, 37°C) [Tyas 1998]; 15 s-1 for Leu-Glu-Arg-Ile-Phe-Phe(NO2)-Ser-Phe (pH 4.4) [Tyas 1998]; 9.05 s-1 for Lys-Glu-Phe-Val-Phe-Phe(NO2)-Ala-Leu-Lys (pH 4.4, 37°C) [Moon 1997]; 15.2 s-1 for Lys-Glu-Phe-Ile-Phe-Phe(NO2)-Ala-Leu-Lys (pH 4.4, 37°C) [Moon 1997]; 1.6 s-1 for Lys-Pro-Ile-Val-Phe-Phe(NO2)-Arg-Leu (pH 4.7) [Hill 1994]; 3.8 s-1 for Ala-Leu-Glu-Arg-Thr-Phe-Phe(NO2)-Ser-Phe-Pro-Thr (pH 4.7) [Hill 1994]; 0.03 s-1 for Lys-Pro-Ile-Lys-Phe-Phe(NO2)-Arg-Leu (pH 4.4, 37°C, mutant enzyme M13E/I287E) [Westling 1999]; 0.05 s-1 for Lys-Pro-Lys-Glu-Phe-Phe(NO2)-Arg-Leu (pH 4.4, 37°C, mutant enzyme M13E/I287E) [Westling 1999]; 0.06 s-1 for Lys-Pro-Ile-Lys-Phe-Phe(NO2)-Arg-Leu (pH 4.4, 37°C, mutant enzyme I287E) [Westling 1999]; 0.08 s-1 for Lys-Pro-Ile-Lys-Phe-Phe(NO2)-Arg-Leu (pH 4.4, 37°C, mutant enzyme S77D) [Westling 1999]; 0.08 s-1 for Lys-Pro-Lys-Glu-Phe-Phe(NO2)-Arg-Leu (pH 4.4, 37°C, mutant enzyme M13E) [Westling 1999]; 0.1 s-1 for Lys-Pro-Lys-Glu-Phe-Phe(NO2)-Arg-Leu (pH 4.4, 37°C) [Westling 1999]; 0.17 s-1 for Lys-Lys-Ile-Glu-Phe-Phe(NO2)-Arg-Leu (pH 4.4, 37°C) [Westling 1999]; 0.19 s-1 for Lys-Lys-Ile-Glu-Phe-Phe(NO2)-Arg-Leu (pH 4.4, 37°C, mutant enzyme I287E) [Westling 1999]
kcat in Plasmodium falciparum: 0.2 s-1 for Lys-Pro-Ser-Glu-Phe-Phe(NO2)-Arg-Leu (pH 4.4, 37°C, mutant enzyme M13E/I287E) [Westling 1999]; 0.25 s-1 for Lys-Pro-Ile-Asp-Phe-Phe(NO2)-Arg-Leu (pH 4.4, 37°C) [Westling 1999]; 0.27 s-1 for Lys-Pro-Ser-Glu-Phe-Phe(NO2)-Arg-Leu (pH 4.4, 37°C, mutant enzyme M13E) [Westling 1999]; 0.3 s-1 for Lys-Pro-Asp-Glu-Phe-Phe(NO2)-Arg-Leu (pH 4.4, 37°C, mutant enzyme M13E/I287E) [Westling 1999]; 0.32 s-1 for Lys-Pro-Ser-Glu-Phe-Phe(NO2)-Arg-Leu (pH 4.4, 37°C) [Westling 1999]; 0.32 s-1 for Lys-Pro-Asp-Glu-Phe-Phe(NO2)-Arg-Leu (pH 4.4, 37°C, mutant enzyme M13E) [Westling 1999]; 0.4 s-1 for Lys-Pro-Asp-Glu-Phe-Phe(NO2)-Arg-Leu (pH 4.4, 37°C) [Westling 1999]; 0.4 s-1 for Lys-Lys-Ile-Glu-Phe-Phe(NO2)-Arg-Leu (pH 4.4, 37°C, mutant enzyme M13E/I287E) [Westling 1999]; 0.44 s-1 for Lys-Pro-Ile-Glu-Phe-Phe(NO2)-Arg-Ser (pH 4.4, 37°C) [Westling 1999]; 0.44 s-1 for Lys-Pro-Ile-Asp-Phe-Phe(NO2)-Arg-Leu (pH 4.4, 37°C, mutant enzyme M13E/I287E) [Westling 1999]; 0.5 s-1 for Lys-Pro-Ala-Glu-Phe-Phe(NO2)-Arg-Leu (pH 4.4, 37°C) [Westling 1999]; 0.5 s-1 for Lys-Pro-Ala-Glu-Phe-Phe(NO2)-Arg-Leu (pH 4.4, 37°C, mutant enzyme M13E/I287E) [Westling 1999]; 0.53 s-1 for Lys-Pro-Ile-Glu-Phe-Phe(NO2)-Arg-Arg (pH 4.4, 37°C) [Westling 1999]; 0.53 s-1 for Lys-Pro-Ala-Glu-Phe-Phe(NO2)-Arg-Leu (pH 4.4, 37°C, mutant enzyme M13E) [Westling 1999]; 0.6 s-1 for Lys-Asp-Ile-Glu-Phe-Phe(NO2)-Arg-Leu (pH 4.4, 37°C, mutant enzyme I287E) [Westling 1999]; 0.7 s-1 for Lys-Pro-Ile-Glu-Phe-Phe(NO2)-Arg-Val (pH 4.4, 37°C) [Westling 1999]; 0.73 s-1 for Lys-Pro-Ile-Ala-Phe-Phe(NO2)-Arg-Leu (pH 4.4, 37°C) [Westling 1999]; 0.73 s-1 for Lys-Pro-Ile-Ser-Phe-Phe(NO2)-Arg-Leu (pH 4.4, 37°C, mutant enzyme I287E) [Westling 1999]; 0.8 s-1 for Lys-Ala-Ile-Glu-Phe-Phe(NO2)-Arg-Leu (pH 4.4, 37°C, mutant enzyme I287E) [Westling 1999]; 0.84 s-1 for Lys-Glu-Phe-Val-Lys-Phe(NO2)-Ala-Leu-Lys (pH 4.4, 37°C, mutant enzyme S77D) [Westling 1999]; 0.86 s-1 for Lys-Pro-Ile-Asp-Phe-Phe(NO2)-Arg-Leu (pH 4.4, 37°C, mutant enzyme I287E) [Westling 1999]; 0.89 s-1 for Lys-Pro-Ile-Ala-Phe-Phe(NO2)-Arg-Leu (pH 4.4, 37°C, mutant enzyme I287E) [Westling 1999]; 0.9 s-1 for Lys-Pro-Ile-Glu-Phe-Phe(NO2)-Arg-Ile (pH 4.4, 37°C) [Westling 1999]; 0.9 s-1 for Lys-Ala-Ile-Glu-Phe-Phe(NO2)-Arg-Leu (pH 4.4, 37°C, mutant enzyme M13E/I287E) [Westling 1999]; 0.9 s-1 for Lys-Asp-Ile-Glu-Phe-Phe(NO2)-Arg-Leu (pH 4.4, 37°C, mutant enzyme M13E/I287E) [Westling 1999]; 0.91 s-1 for Lys-Pro-Ile-Ser-Phe-Phe(NO2)-Arg-Leu (pH 4.4, 37°C) [Westling 1999]
kcat in Plasmodium falciparum: 1 s-1 for Lys-Phe-Ile-Glu-Phe-Phe(NO2)-Arg-Leu (pH 4.4, 37°C, mutant enzyme I287E) [Westling 1999]; 1 s-1 for Lys-Ser-Ile-Glu-Phe-Phe(NO2)-Arg-Leu (pH 4.4, 37°C, mutant enzyme I287E) [Westling 1999]; 1.1 s-1 for Lys-Asp-Ile-Glu-Phe-Phe(NO2)-Arg-Leu (pH 4.4, 37°C) [Westling 1999]; 1.1 s-1 for Lys-Phe-Ile-Glu-Phe-Phe(NO2)-Arg-Leu (pH 4.4, 37°C) [Westling 1999]; 1.1 s-1 for Lys-Pro-Ile-Ser-Phe-Phe(NO2)-Arg-Leu (pH 4.4, 37°C, mutant enzyme M13E/I287E) [Westling 1999]; 1.1 s-1 for Lys-Ser-Ile-Glu-Phe-Phe(NO2)-Arg-Leu (pH 4.4, 37°C, mutant enzyme M13E/I287E) [Westling 1999]; 1.2 s-1 for Lys-Pro-Ile-Glu-Phe-Phe(NO2)-Arg-Asp (pH 4.4, 37°C) [Westling 1999]; 1.3 s-1 for Lys-Ser-Ile-Glu-Phe-Phe(NO2)-Arg-Leu (pH 4.4, 37°C) [Westling 1999]; 1.6 s-1 for Lys-Pro-Ile-Glu-Phe-Phe(NO2)-Lys-Leu (pH 4.4, 37°C) [Westling 1999]; 1.7 s-1 for Lys-Pro-Ile-Glu-Phe-Phe(NO2)-Ser-Leu (pH 4.4, 37°C) [Westling 1999]; 1.7 s-1 for Lys-Pro-Ile-Leu-Phe-Phe(NO2)-Arg-Leu (pH 4.4, 37°C) [Westling 1999]; 1.7 s-1 for Lys-Pro-Ile-Glu-Phe-Phe(NO2)-Arg-Leu (pH 4.4, 37°C, mutant enzyme I287E) [Westling 1999]; 1.8 s-1 for Lys-Pro-Ile-Ala-Phe-Phe(NO2)-Arg-Leu (pH 4.4, 37°C, mutant enzyme M13E/I287E) [Westling 1999]; 2 s-1 for Lys-Pro-Ile-Glu-Phe-Phe(NO2)-Arg-Leu (pH 4.4, 37°C) [Westling 1999]; 2 s-1 for Lys-Ala-Ile-Glu-Phe-Phe(NO2)-Arg-Leu (pH 4.4, 37°C) [Westling 1999]; 2 s-1 for Lys-Pro-Ile-Glu-Phe-Phe(NO2)-Arg-Leu (pH 4.4, 37°C, mutant enzyme S77D) [Westling 1999]; 2 s-1 for Lys-Pro-Ile-Glu-Phe-Phe(NO2)-Arg-Leu (pH 4.4, 37°C, mutant enzyme M13E) [Westling 1999]; 2.1 s-1 for Ala-Leu-Glu-Arg-Nle-Phe-Phe(NO2)-Ser-Phe-Pro (pH 4.4, 37°C, mutant enzyme I287E) [Westling 1999]; 2.4 s-1 for Lys-Pro-Phe-Glu-Phe-Phe(NO2)-Arg-Leu (pH 4.4, 37°C) [Westling 1999]; 2.6 s-1 for Lys-Pro-Ile-Glu-Phe-Phe(NO2)-Val-Leu (pH 4.4, 37°C) [Westling 1999]; 2.6 s-1 for Lys-Phe-Ile-Glu-Phe-Phe(NO2)-Arg-Leu (pH 4.4, 37°C, mutant enzyme M13E/I287E) [Westling 1999]; 2.7 s-1 for Ala-Leu-Glu-Arg-Nle-Phe-Phe(NO2)-Ser-Phe-Pro (pH 4.4, 37°C, mutant enzyme S77D) [Westling 1999]; 2.9 s-1 for Lys-Pro-Phe-Glu-Phe-Phe(NO2)-Arg-Leu (pH 4.4, 37°C, mutant enzyme M13E/I287E) [Westling 1999]; 3.1 s-1 for Lys-Pro-Ile-Nle-Phe-Phe(NO2)-Arg-Leu (pH 4.4, 37°C) [Westling 1999]; 3.1 s-1 for Lys-Pro-Phe-Glu-Phe-Phe(NO2)-Arg-Leu (pH 4.4, 37°C, mutant enzyme M13E) [Westling 1999]; 3.5 s-1 for Lys-Pro-Ile-Glu-Phe-Phe(NO2)-Arg-Leu (pH 4.4, 37°C, mutant enzyme M13E/I287E) [Westling 1999]; 5.7 s-1 for Lys-Pro-Ile-Glu-Phe-Phe(NO2)-Ala-Leu (pH 4.4, 37°C) [Westling 1999]
kcat in Plasmodium falciparum: 5.8 s-1 for Ala-Leu-Glu-Arg-Nle-Phe-Phe(NO2)-Ser-Phe-Pro (pH 4.4, 37°C, mutant enzyme M13E) [Westling 1999]; 6.3 s-1 for Lys-Pro-Ile-Glu-Phe-Phe(NO2)-Glu-Leu (pH 4.4, 37°C) [Westling 1999]; 7.4 s-1 for Ala-Leu-Glu-Arg-Nle-Phe-Phe(NO2)-Ser-Phe-Pro (pH 4.4, 37°C, mutant enzyme M13E/I287E) [Westling 1999]; 0.431 s-1 for 4-(4-dimethylaminophenylazo)benzoyl-CH2-CH2-CO-ERMFLSFP-diaminopimelate-5-[(2-aminoethyl)amino]naphthalene-1-sulfonic acid (F244E mutant enzyme expressed by a system that bypasses the need for autoactivation) [Istvan 2005]; 0.596 s-1 for 4-(4-dimethylaminophenylazo)benzoyl-CH2-CH2-CO-ERMFLSFP-diaminopimelate-5-[(2-aminoethyl)amino]naphthalene-1-sulfonic acid (delF241 mutant enzyme expressed by a system that bypasses the need for autoactivation) [Istvan 2005]; 0.845 s-1 for 4-(4-dimethylaminophenylazo)benzoyl-CH2-CH2-CO-ERMFLSFP-diaminopimelate-5-[(2-aminoethyl)amino]naphthalene-1-sulfonic acid (F244K mutant enzyme expressed by a system that bypasses the need for autoactivation) [Istvan 2005]; 0.875 s-1 for 4-(4-dimethylaminophenylazo)benzoyl-CH2-CH2-CO-ERMFLSFP-diaminopimelate-5-[(2-aminoethyl)amino]naphthalene-1-sulfonic acid (mature enzyme expressed by a system that bypasses the need for autoactivation) [Istvan 2005]; 0.952 s-1 for 4-(4-dimethylaminophenylazo)benzoyl-CH2-CH2-CO-CO-ALERMFLSFP-diaminopimelate-5-[(2-aminoethyl)amino]naphthalene-1-sulfonic acid (F244E mutant enzyme expressed by a system that bypasses the need for autoactivation) [Istvan 2005]; 1.05 s-1 for 4-(4-dimethylaminophenylazo)benzoyl-CH2-CH2-CO-CO-ALERMFLSFP-diaminopimelate-5-[(2-aminoethyl)amino]naphthalene-1-sulfonic acid (delF241 mutant enzyme expressed by a system that bypasses the need for autoactivation) [Istvan 2005]; 1.1 s-1 for 4-(4-dimethylaminophenylazo)benzoyl-CH2-CH2-CO-ERMFLSFP-diaminopimelate-5-[(2-aminoethyl)amino]naphthalene-1-sulfonic acid (autoactivated enzyme) [Istvan 2005]; 1.11 s-1 for 4-(4-dimethylaminophenylazo)benzoyl-CH2-CH2-CO-ERMFLSFP-diaminopimelate-5-[(2-aminoethyl)amino]naphthalene-1-sulfonic acid (F244A mutant enzyme expressed by a system that bypasses the need for autoactivation) [Istvan 2005]; 1.51 s-1 for 4-(4-dimethylaminophenylazo)benzoyl-CH2-CH2-CO-CO-ALERMFLSFP-diaminopimelate-5-[(2-aminoethyl)amino]naphthalene-1-sulfonic acid (F244K mutant enzyme expressed by a system that bypasses the need for autoactivation) [Istvan 2005]; 2.33 s-1 for 4-(4-dimethylaminophenylazo)benzoyl-CH2-CH2-CO-CO-ALERMFLSFP-diaminopimelate-5-[(2-aminoethyl)amino]naphthalene-1-sulfonic acid (mature enzyme expressed by a system that bypasses the need for autoactivation) [Istvan 2005]
kcat in Plasmodium falciparum: 2.51 s-1 for 4-(4-dimethylaminophenylazo)benzoyl-CH2-CH2-CO-CO-ALERMFLSFP-diaminopimelate-5-[(2-aminoethyl)amino]naphthalene-1-sulfonic acid (F244A mutant enzyme expressed by a system that bypasses the need for autoactivation) [Istvan 2005]; 2.52 s-1 for 4-(4-dimethylaminophenylazo)benzoyl-CH2-CH2-CO-CO-ALERMFLSFP-diaminopimelate-5-[(2-aminoethyl)amino]naphthalene-1-sulfonic acid (autoactivated enzyme) [Istvan 2005]; 6.08 s-1 for 4-(4-dimethylaminophenylazo)benzoyl-CH2-CH2-CO-ERMFLSFP-diaminopimelate-5-[(2-aminoethyl)amino]naphthalene-1-sulfonic acid (delF241 mutant enzyme expressed by a system that bypasses the need for autoactivation) [Istvan 2005]; 6.08 s-1 for 4-(4-dimethylaminophenylazo)benzoyl-CH2-CH2-CO-ERMFLSFP-diaminopimelate-5-[(2-aminoethyl)amino]naphthalene-1-sulfonic acid (F244K mutant enzyme expressed by a system that bypasses the need for autoactivation) [Istvan 2005]; 10.4 s-1 for Leu-Ser-Phe(NO2)-Nle-Ala-Leu-Ome (pH 4.4, 37°C) [Ramirez 2009]; 0.103 s-1 for EDANS-CO-CH2-CH2-CO-Ala-Leu-Glu-Arg-Met-Phe-Leu-Ser-Phe-Pro-Dap-(DABCYL)-OH (PMII without prosegment, pH 5, temperature not specified in the publication) [Parr-Vasquez 2010]; 1.11 s-1 for EDANS-CO-CH2-CH2-CO-Ala-Leu-Glu-Arg-Met-Phe-Leu-Ser-Phe-Pro-Dap-(DABCYL)-OH (chimeric PMII (porcine pepsinogen prosegment fused to the mature region of PMII), pH 5, temperature not specified in the publication) [Parr-Vasquez 2010]; 2.1 s-1 for EDANS-CO-CH2-CH2-CO-Ala-Leu-Glu-Arg-Met-Phe-Leu-Ser-Phe-Pro-Dap-(DABCYL)-OH (wild-type PMII, pH 5, temperature not specified in the publication) [Parr-Vasquez 2010]
kcat/KM in Plasmodium falciparum: 620 mM-1 s-1 for EDANS-CO-CH2-CH2-CO-Ala-Leu-Glu-Arg-Met-Phe-Leu-Ser-Phe-Pro-Dap-(DABCYL)-OH (PMII without prosegment, pH 5, temperature not specified in the publication) [Parr-Vasquez 2010]; 1500 mM-1 s-1 for EDANS-CO-CH2-CH2-CO-Ala-Leu-Glu-Arg-Met-Phe-Leu-Ser-Phe-Pro-Dap-(DABCYL)-OH (wild-type PMII, pH 5, temperature not specified in the publication) [Parr-Vasquez 2010]; 1660 mM-1 s-1 for EDANS-CO-CH2-CH2-CO-Ala-Leu-Glu-Arg-Met-Phe-Leu-Ser-Phe-Pro-Dap-(DABCYL)-OH (chimeric PMII (porcine pepsinogen prosegment fused to the mature region of PMII), pH 5, temperature not specified in the publication) [Parr-Vasquez 2010]
Function in Plasmodium falciparum: malfunction (multiple plasmepsin knockout mutants lacking plasmepsins I-III and I-IV, respectively show a significant increased parasite susceptibility to cyteine protease inhibitors. A ninefold increase in the potency of the calpain inhibitor N-acetyl-leucinyl-leucinyl-norleucinal (ALLN) against parasites lacking all four plasmepsins (I-IV) is observed. It is hypothesized that plasmepsins and some cysteine proteases play redundant or complementary roles in the digestive vacuole and that the absence of all plasmepsins (I-IV) renders these parasites highly susceptible to N-acetyl-leucinyl-leucinyl-norleucinal-mediated inhibition of falcipains) [Moura 2009]; physiological function (enzyme overexpression fails to change the susceptibility of Plasmodium falciparum to artemisinin, chloroquine and piperaquine) [Loesbanluechai 2019]

Enzyme: EC 3.4.23.39: plasmepsin II.

References:
[Siripurkpong 2002] Siripurkpong, P.; Yuvaniyama, J.; Wilairat, P.; Goldberg, D.E. Active Site Contribution to Specificity of the Aspartic Proteases Plasmepsins I and II (2002), J. Biol. Chem., 277, 41009-41013.
[Tyas 1999] Tyas, L.; Gluzman, I.; Moon, R.P.; Rupp, K.; Westling, J.; Ridley, R.G.; Kay, J.; Goldberg, D.E.; Berry, C. Naturally-occurring and recombinant forms of the aspartic proteinases plasmepsins I and II from the human malaria parasite Plasmodium falciparum (1999), FEBS Lett., 454, 210-214.
[Tyas 1998] Tyas, L.; Moon, R.P.; Loetscher, H.; Dunn, B.M.; Kay, J.; Ridley, R.G.; Berry, C. Plasmepsins I and II from the malarial parasite Plasmodium falciparum (1998), Adv. Exp. Med. Biol., 436, 407-411.
[Moon 1997] Moon, R.P.; Tyas, L.; Certa, U.; Rupp, K.; Bur, D.; Jacquet, C.; Matile, H.; Loetscher, H.; Grueninger-Leitch, F.; et al. Expression and characterization of plasmepsin I from Plasmodium falciparum (1997), Eur. J. Biochem., 244, 552-560.
[Hill 1994] Hill, J.; Tyas, L.; Phylip, L.H.; Kay, J.; Dunn, B.M.; Berry, C. High level expression and characterisation of plasmepsin II, an aspartic proteinase from Plasmodium falciparum (1994), FEBS Lett., 352, 155-158.
[Westling 1999] Westling, J.; Cipullo, P.; Hung, S.H.; Saft, H.; Dame, J.B.; Dunn, B.M. Active site specificity of plasmepsin II (1999), Protein Sci., 8, 2001-2009.
[Istvan 2005] Istvan, E.S.; Goldberg, D.E. Distal substrate interactions enhance plasmepsin activity (2005), J. Biol. Chem., 280, 6890-6896.
[Ramirez 2009] Ramirez, A.R.; Guerra, Y.; Otero, A.; Garcia, B.; Berry, C.; Mendiola, J.; Hernandez-Zanui, A.; Chavez, M. Generation of an affinity matrix useful in the purification of natural inhibitors of plasmepsin II, an antimalarial-drug target (2009), Biotechnol. Appl. Biochem., 52, 149-157.
[Moura 2009] Moura, P.A.; Dame, J.B.; Fidock, D.A. Role of Plasmodium falciparum digestive vacuole plasmepsins in the specificity and antimalarial mode of action of cysteine and aspartic protease inhibitors (2009), Antimicrob. Agents Chemother., 53, 4968-4978.
[Luksch 2010] Luksch, T.; Blum, A.; Klee, N.; Diederich, W.E.; Sotriffer, C.A.; Klebe, G. Pyrrolidine derivatives as plasmepsin inhibitors: binding mode analysis assisted by molecular dynamics simulations of a highly flexible protein (2010), ChemMedChem, 5, 443-454.
[Parr-Vasquez 2010] Parr-Vasquez, C.L.; Yada, R.Y. Functional chimera of porcine pepsin prosegment and Plasmodium falciparum plasmepsin II (2010), Protein Eng. Des. Sel., 23, 19-26.
[Loesbanluechai 2019] Loesbanluechai, D.; Kotanan, N.; de Cozar, C.; Kochakarn, T.; Ansbro, M.R.; Chotivanich, K.; White, N.J.; Wilairat, P.; Lee, M.C.S.; Gamo, F.J.; Sanz, L.M.; Chookajorn, T.; Kuempornsin, K. Overexpression of plasmepsin II and plasmepsin III does not directly cause reduction in Plasmodium falciparum sensitivity to artesunate, chloroquine and piperaquine (2019), Int. J. Parasitol. Drugs Drug Resist., 9, 16-22 .
[Huizing 2015] Huizing, A.P.; Mondal, M.; Hirsch, A.K. Fighting malaria structureguided discovery of nonpeptidomimetic plasmepsin inhibitors (2015), J. Med. Chem., 58, 5151-5163 .
[Rasina 2016] Rasina, D.; Otikovs, M.; Leitans, J.; Recacha, R.; Borysov, O.V.; Kanepe-Lapsa, I.; Domraceva, I.; Pantelejevs, T.; Tars, K.; Blackman, M.J.; Jaudzems, K.; Jirgensons, A. Fragment-based discovery of 2-aminoquinazolin-4(3H)-ones as novel class nonpeptidomimetic inhibitors of the plasmepsins I, II, and IV (2016), J. Med. Chem., 59, 374-387 .